EC 1.1.1.286: isocitrate-homoisocitrate dehydrogenase (BRENDA) (part 1 of 2)
Synonyms: 3-carboxy-2-hydroxyadipate dehydrogenase, HICDH, homoisocitrate dehydrogenase, isocitrate-homoisocitrate dehydrogenase, More, Saci_2375, TK0280
BRENDA pathways: citric acid cycle; lysine metabolism
KEGG pathways: Biosynthesis of secondary metabolites; Lysine biosynthesis; Microbial metabolism in diverse environments
MetaCyc pathways: L-lysine biosynthesis IV; L-lysine biosynthesis V; TCA cycle II (plants and fungi); TCA cycle III (animals); coenzyme B biosynthesis; nitrogen remobilization from senescing leaves

Protein in Thermococcus kodakarensis: TK0280 (Q5JFV8) [Shimizu 2017]
Natural substrates and products in Thermococcus kodakarensis: homoisocitrate + NAD+ -> 2-oxoadipate + CO2 + NADH + H+ [Shimizu 2017]; isocitrate + NAD+ -> 2-oxoglutarate + CO2 + NADH + H+ [Shimizu 2017]
Substrates and products in Thermococcus kodakarensis: 3-isopropylmalate + NAD+ -> 2-oxoisocaproate + CO2 + NADH + H+ [Shimizu 2017]; residues Thr71 and Ser80 play important roles in the recognition of homoisocitrate and isocitrate while the hydrophobic region consisting of Ile82 and Leu83 is responsible for the recognition of 3-isopropylmalate. Importance of a water-mediated hydrogen bond network for the stabilization of the beta3-alpha4 loop, including the Thr71 residue, with respect to the promiscuity of the substrate specificity of TK0280 [Shimizu 2017]
Cofactors in Thermococcus kodakarensis: NAD+ [Shimizu 2017]
Metals and ions in Thermococcus kodakarensis: Mn2+ (required, binding structure, overview) [Shimizu 2017]
KM in Thermococcus kodakarensis: Michaelis-Menten kinetics [Shimizu 2017]; 0.0073 mM for homoisocitrate (pH 8.0, 60°C, recombinant His6-tagged wild-type enzyme) [Shimizu 2017]; 0.014 mM for isocitrate (pH 8.0, 60°C, recombinant His6-tagged wild-type enzyme) [Shimizu 2017]; 0.036 mM for NAD+ (pH 8.0, 60°C, recombinant His6-tagged wild-type enzyme, with homoisocitrate) [Shimizu 2017]; 0.037 mM for homoisocitrate (pH 8.0, 60°C, recombinant His6-tagged mutant S80A) [Shimizu 2017]; 0.042 mM for homoisocitrate (pH 8.0, 60°C, recombinant His6-tagged mutant L81P) [Shimizu 2017]; 0.05 mM for 3-isopropylmalate (pH 8.0, 60°C, recombinant His6-tagged mutant S80A) [Shimizu 2017]; 0.1 mM for NAD+ (pH 8.0, 60°C, recombinant His6-tagged wild-type enzyme, with isocitrate) [Shimizu 2017]; 0.16 mM for NAD+ (pH 8.0, 60°C, recombinant His6-tagged mutant L83R, with homoisocitrate) [Shimizu 2017]; 0.17 mM for homoisocitrate (pH 8.0, 60°C, recombinant His6-tagged mutant L83R) [Shimizu 2017]; 0.25 mM for NAD+ (pH 8.0, 60°C, recombinant His6-tagged mutant T71V, with isocitrate) [Shimizu 2017]; 0.3 mM for isocitrate (pH 8.0, 60°C, recombinant His6-tagged mutant S80A) [Shimizu 2017]; 0.31 mM for 3-isopropylmalate (pH 8.0, 60°C, recombinant His6-tagged wild-type enzyme) [Shimizu 2017]; 0.32 mM for NAD+ (pH 8.0, 60°C, recombinant His6-tagged mutant L81P, with homoisocitrate) [Shimizu 2017]; 0.46 mM for homoisocitrate (pH 8.0, 60°C, recombinant His6-tagged mutant I82N) [Shimizu 2017]; 0.5 mM for isocitrate (pH 8.0, 60°C, recombinant His6-tagged mutant T71V) [Shimizu 2017]; 0.58 mM for isocitrate (pH 8.0, 60°C, recombinant His6-tagged mutant L83R) [Shimizu 2017]; 0.6 mM for NAD+ (pH 8.0, 60°C, recombinant His6-tagged mutant L81P, with isocitrate) [Shimizu 2017]; 0.62 mM for NAD+ (pH 8.0, 60°C, recombinant His6-tagged mutant L83R, with isocitrate) [Shimizu 2017]; 0.64 mM for NAD+ (pH 8.0, 60°C, recombinant His6-tagged mutant I82N, with homoisocitrate) [Shimizu 2017]; 0.68 mM for 3-isopropylmalate (pH 8.0, 60°C, recombinant His6-tagged mutant L81P) [Shimizu 2017]; 0.71 mM for 3-isopropylmalate (pH 8.0, 60°C, recombinant His6-tagged mutant T71V) [Shimizu 2017]; 0.76 mM for NAD+ (pH 8.0, 60°C, recombinant His6-tagged mutant S80A, with isocitrate) [Shimizu 2017]; 0.92 mM for NAD+ (pH 8.0, 60°C, recombinant His6-tagged mutant S80A, with homoisocitrate) [Shimizu 2017]; 0.94 mM for homoisocitrate (pH 8.0, 60°C, recombinant His6-tagged mutant T71V) [Shimizu 2017]; 1 mM for NAD+ (pH 8.0, 60°C, recombinant His6-tagged mutant T71V, with 3-isopropylmalate) [Shimizu 2017]
KM in Thermococcus kodakarensis: 1.2 mM for isocitrate (pH 8.0, 60°C, recombinant His6-tagged mutant L81P) [Shimizu 2017]; 1.2 mM for NAD+ (pH 8.0, 60°C, recombinant His6-tagged mutant S80A, with 3-isopropylmalate) [Shimizu 2017]; 1.3 mM for NAD+ (pH 8.0, 60°C, recombinant His6-tagged mutant L81P, with 3-isopropylmalate) [Shimizu 2017]; 1.5 mM for NAD+ (pH 8.0, 60°C, recombinant His6-tagged mutant T71V, with homoisocitrate) [Shimizu 2017]; 1.5 mM for NAD+ (pH 8.0, 60°C, recombinant His6-tagged wild-type enzyme, with 3-isopropylmalate) [Shimizu 2017]; 1.8 mM for NAD+ (pH 8.0, 60°C, recombinant His6-tagged mutant I82N, with isocitrate) [Shimizu 2017]; 2.2 mM for isocitrate (pH 8.0, 60°C, recombinant His6-tagged mutant I82N) [Shimizu 2017]
kcat in Thermococcus kodakarensis: 0.22 s-1 for isocitrate (pH 8.0, 60°C, recombinant His6-tagged mutant T71V) [Shimizu 2017]; 0.71 s-1 for isocitrate (pH 8.0, 60°C, recombinant His6-tagged mutant S80A) [Shimizu 2017]; 1 s-1 for isocitrate (pH 8.0, 60°C, recombinant His6-tagged mutant I82N) [Shimizu 2017]; 1.1 s-1 for isocitrate (pH 8.0, 60°C, recombinant His6-tagged mutant L81P) [Shimizu 2017]; 1.5 s-1 for 3-isopropylmalate (pH 8.0, 60°C, recombinant His6-tagged mutant L81P) [Shimizu 2017]; 2.3 s-1 for 3-isopropylmalate (pH 8.0, 60°C, recombinant His6-tagged mutant S80A) [Shimizu 2017]; 4.8 s-1 for homoisocitrate (pH 8.0, 60°C, recombinant His6-tagged mutant T71V) [Shimizu 2017]; 4.8 s-1 for 3-isopropylmalate (pH 8.0, 60°C, recombinant His6-tagged wild-type enzyme) [Shimizu 2017]; 5 s-1 for isocitrate (pH 8.0, 60°C, recombinant His6-tagged wild-type enzyme) [Shimizu 2017]; 6.6 s-1 for isocitrate (pH 8.0, 60°C, recombinant His6-tagged mutant L83R) [Shimizu 2017]; 6.9 s-1 for homoisocitrate (pH 8.0, 60°C, recombinant His6-tagged mutant S80A) [Shimizu 2017]; 9.4 s-1 for 3-isopropylmalate (pH 8.0, 60°C, recombinant His6-tagged mutant T71V) [Shimizu 2017]; 13 s-1 for homoisocitrate (pH 8.0, 60°C, recombinant His6-tagged mutant L81P) [Shimizu 2017]; 17 s-1 for homoisocitrate (pH 8.0, 60°C, recombinant His6-tagged wild-type enzyme) [Shimizu 2017]; 43 s-1 for homoisocitrate (pH 8.0, 60°C, recombinant His6-tagged mutant L83R) [Shimizu 2017]; 45 s-1 for homoisocitrate (pH 8.0, 60°C, recombinant His6-tagged mutant I82N) [Shimizu 2017]
kcat/KM in Thermococcus kodakarensis: 0.44 mM-1 s-1 for isocitrate (pH 8.0, 60°C, recombinant His6-tagged mutant T71V) [Shimizu 2017]; 0.45 mM-1 s-1 for isocitrate (pH 8.0, 60°C, recombinant His6-tagged mutant I82N) [Shimizu 2017]; 0.56 mM-1 s-1 for NAD+ (pH 8.0, 60°C, recombinant His6-tagged mutant I82N, with isocitrate) [Shimizu 2017]; 0.88 mM-1 s-1 for NAD+ (pH 8.0, 60°C, recombinant His6-tagged mutant T71V, with isocitrate) [Shimizu 2017]; 0.92 mM-1 s-1 for isocitrate (pH 8.0, 60°C, recombinant His6-tagged mutant L81P) [Shimizu 2017]; 0.93 mM-1 s-1 for NAD+ (pH 8.0, 60°C, recombinant His6-tagged mutant S80A, with isocitrate) [Shimizu 2017]; 1.2 mM-1 s-1 for NAD+ (pH 8.0, 60°C, recombinant His6-tagged mutant L81P, with 3-isopropylmalate) [Shimizu 2017]; 1.8 mM-1 s-1 for NAD+ (pH 8.0, 60°C, recombinant His6-tagged mutant L81P, with isocitrate) [Shimizu 2017]; 1.9 mM-1 s-1 for NAD+ (pH 8.0, 60°C, recombinant His6-tagged mutant S80A, with 3-isopropylmalate) [Shimizu 2017]; 2.2 mM-1 s-1 for 3-isopropylmalate (pH 8.0, 60°C, recombinant His6-tagged mutant L81P) [Shimizu 2017]; 2.4 mM-1 s-1 for isocitrate (pH 8.0, 60°C, recombinant His6-tagged mutant S80A) [Shimizu 2017]; 3.2 mM-1 s-1 for NAD+ (pH 8.0, 60°C, recombinant His6-tagged mutant T71V, with homoisocitrate) [Shimizu 2017]; 3.2 mM-1 s-1 for NAD+ (pH 8.0, 60°C, recombinant His6-tagged wild-type enzyme, with 3-isopropylmalate) [Shimizu 2017]; 5.3 mM-1 s-1 for homoisocitrate (pH 8.0, 60°C, recombinant His6-tagged mutant T71V) [Shimizu 2017]; 7.5 mM-1 s-1 for NAD+ (pH 8.0, 60°C, recombinant His6-tagged mutant S80A, with homoisocitrate) [Shimizu 2017]; 9.4 mM-1 s-1 for NAD+ (pH 8.0, 60°C, recombinant His6-tagged mutant T71V, with 3-isopropylmalate) [Shimizu 2017]; 11 mM-1 s-1 for isocitrate (pH 8.0, 60°C, recombinant His6-tagged mutant L83R) [Shimizu 2017]; 11 mM-1 s-1 for NAD+ (pH 8.0, 60°C, recombinant His6-tagged mutant L83R, with isocitrate) [Shimizu 2017]; 13 mM-1 s-1 for 3-isopropylmalate (pH 8.0, 60°C, recombinant His6-tagged mutant T71V) [Shimizu 2017]; 15 mM-1 s-1 for 3-isopropylmalate (pH 8.0, 60°C, recombinant His6-tagged wild-type enzyme) [Shimizu 2017]; 41 mM-1 s-1 for NAD+ (pH 8.0, 60°C, recombinant His6-tagged mutant L81P, with homoisocitrate) [Shimizu 2017]; 46 mM-1 s-1 for 3-isopropylmalate (pH 8.0, 60°C, recombinant His6-tagged mutant S80A) [Shimizu 2017]; 50 mM-1 s-1 for NAD+ (pH 8.0, 60°C, recombinant His6-tagged wild-type enzyme, with isocitrate) [Shimizu 2017]; 70 mM-1 s-1 for NAD+ (pH 8.0, 60°C, recombinant His6-tagged mutant I82N, with homoisocitrate) [Shimizu 2017]
kcat/KM in Thermococcus kodakarensis: 98 mM-1 s-1 for homoisocitrate (pH 8.0, 60°C, recombinant His6-tagged mutant I82N) [Shimizu 2017]; 190 mM-1 s-1 for homoisocitrate (pH 8.0, 60°C, recombinant His6-tagged mutant S80A) [Shimizu 2017]; 250 mM-1 s-1 for homoisocitrate (pH 8.0, 60°C, recombinant His6-tagged mutant L83R) [Shimizu 2017]; 270 mM-1 s-1 for NAD+ (pH 8.0, 60°C, recombinant His6-tagged mutant L83R, with homoisocitrate) [Shimizu 2017]; 310 mM-1 s-1 for homoisocitrate (pH 8.0, 60°C, recombinant His6-tagged mutant L81P) [Shimizu 2017]; 360 mM-1 s-1 for isocitrate (pH 8.0, 60°C, recombinant His6-tagged wild-type enzyme) [Shimizu 2017]; 470 mM-1 s-1 for NAD+ (pH 8.0, 60°C, recombinant His6-tagged wild-type enzyme, with homoisocitrate) [Shimizu 2017]; 2300 mM-1 s-1 for homoisocitrate (pH 8.0, 60°C, recombinant His6-tagged wild-type enzyme) [Shimizu 2017]
Function in Thermococcus kodakarensis: evolution (TK0280 from Thermococcus kodakarensis is an ancestral-type beta-decarboxylating dehydrogenase. beta-Decarboxylating dehydrogenases, which are involved in central metabolism, are considered to have diverged from a common ancestor with broad substrate specificity, phylogenetic analysis, overview) [Shimizu 2017]; residues Thr71 and Ser80 play important roles in the recognition of homoisocitrate and isocitrate while the hydrophobic region consisting of Ile82 and Leu83 is responsible for the recognition of 3-isopropylmalate. Importance of a water-mediated hydrogen bond network for the stabilization of the beta3-alpha4 loop, including the Thr71 residue, with respect to the promiscuity of the substrate specificity of TK0280. Structural basis of substrate promiscuity, conformational changes upon binding of substrates and active site structure, overview [Shimizu 2017]; physiological function (recombinant enzyme TK0280 exhibits dehydrogenase activities toward homoisocitrate, isocitrate, and 3-isopropylmalate, which correspond to key reactions involved in the lysine biosynthetic pathway, tricarboxylic acid cycle, and leucine biosynthetic pathway, respectively. TK0280 functions as both an isocitrate dehydrogenase and homoisocitrate dehydrogenase in Thermococcus kodakarensis, but not as a 3-isopropylmalate dehydrogenase, most probably reflecting its low catalytic efficiency toward 3-isopropylmalate) [Shimizu 2017]
Variants in Thermococcus kodakarensis: I82N (site-directed mutagenesis, the mutant shows reduced activity and altered substrate specificity compared to the wild-type enzyme) [Shimizu 2017]; L81P (site-directed mutagenesis, the mutant shows reduced activity and altered substrate specificity compared to the wild-type enzyme) [Shimizu 2017]; L83R (site-directed mutagenesis, the mutant shows reduced activity and altered substrate specificity compared to the wild-type enzyme) [Shimizu 2017]; generation of a gene-disruption TK0280 deletion mutan strain, functional complementation by expression of the gene icdh from Thermus thermophilus strain Hb27, but not by genes hicdh and leuB from this organism [Shimizu 2017]; S80A (site-directed mutagenesis, the mutant shows reduced activity and altered substrate specificity compared to the wild-type enzyme) [Shimizu 2017]; T71V (site-directed mutagenesis, the mutant shows reduced activity and altered substrate specificity compared to the wild-type enzyme) [Shimizu 2017]
Subunits in Thermococcus kodakarensis: enzyme structure analysis, structure comparisons, overview [Shimizu 2017]
pH optimum in Thermococcus kodakarensis: 8 (assay at) [Shimizu 2017]
Temperature optimum in Thermococcus kodakarensis: 60 °C (assay at) [Shimizu 2017]
Crystal structure in Thermococcus kodakarensis: purified recombinant His6-tagged enzyme in apoform or in complex with substrates isocitrate, homoisocitrate, and 3-isopropylmalate, hanging drop vapour diffusion method, for the apoenzyme: mixing of 0.001 ml of 10 mg/ml protein in 20 mM Tris-HCl, pH 8.0, and 150 mM NaCl, with 0.001 ml of reservoir solution containing 100 mM imidazole-HCl, pH 6.5, and 2.3 M NaCl, equilibration against 1 m of reservoir solution, at 20°C, for the ternary complex with homoisocitrate and Mn2+: mixing of 0.0015 ml of 10 mg/ml protein in 20 mM Tris-HCl, pH 8.0, 150 mM NaCl, 10% glycerol, 1 mM MnSO4, and 5 mM homoisocitrate, with 0.0015 ml of reservoir solution containing 100 mM HEPES-NaOH, pH 7.5, 200 mM NaCl, and 10% v/v 2-propanol, at 20°C, for the ternary complex with homoisocitrate and Mn2+: mixing of 0.0015 ml of 5 mg/ml protein in 20 mM Tris-HCl, pH 8.0, 150 mM NaCl, 10% glycerol, 1 mM MnSO4, and 5 mM isocitrate, with 0.0015 ml of reservoir solution containing 100 mM TrisHCl, pH 7.5, 200 mM NaCl, and 30% v/v 2-methyl-2,4-pentanediol, at 20°C, and for the ternary complex with 3-isopropylmalate and Mn2+: mixing of 0.001 ml of 15 mg/ml protein in 20 mM Tris-HCl, pH 8.0, 150 mM NaCl, 10% glycerol, 1 mM MnSO4, and 5 mM 3-isopropylmalate, with 0.001 ml of reservoir solution containing 100 mM HEPES-NaOH, pH 7.5, 200 mM NaCl, and 36% v/v 2-methyl-2,4-pentanediol, at 20°C, X-ray diffraction structure determination and analysis at 1.7 A resolution for the apoenzyme, and at 2.50-2.64 A resolution for the complexed enzyme [Shimizu 2017]
Cloning in Thermococcus kodakarensis: gene TK0280, phylogenetic analysis and tree, cloning in Escherichia coli strain DH5alpha, recombinant expression of His6-tagged wild-type and mutant enzymes in Escherichia coli strain BL21-CodonPlus (DE3)-RIL [Shimizu 2017]
Purification in Thermococcus kodakarensis: recombinant His6-tagged wild-type and mutant enzymes from Escherichia coli strain BL21-CodonPlus (DE3)-RIL by nickel affinity chromatography and gel filtration [Shimizu 2017]
Names used in Thermococcus kodakarensis: HICDH [Shimizu 2017]; TK0280 [Shimizu 2017]

Protein in Thermus thermophilus: hicd (Q72IW9) (expression in Escherichia coli) [Miyazaki 2003]; hicd (Q72IW9) [Takahashi 2016b]
Natural substrates and products in Thermus thermophilus: homoisocitrate + NAD+ <=> 2-oxoadipate + CO2 + NADH + H+ [Takahashi 2016b]; isocitrate + NAD+ <=> 2-oxoglutarate + CO2 + NADH + H+ [Takahashi 2016b]; in contrast to other homoisicitrate dehydrogenases, the homoisocitrate dehydrogenase from the thermophilic bacterium Thermus thermophilus (TtHICDH) catalyzes the reactions using both homoisocitrate and isocitrate as substrates at similar efficiencies [Takahashi 2016b]
Substrates and products in Thermus thermophilus: homoisocitrate + NAD+ -> ? + NADH [Miyazaki 2003]; isocitrate + NAD+ -> 2-oxoglutarate + CO2 + NADH + H+ (about 20times more efficient than homoisocitrate) [Miyazaki 2003]; no substrate: 3-isopropylmalate [Miyazaki 2003]; dual substrate specificity for homoisocitrate dehydrogenase [Takahashi 2016b]
Cofactors in Thermus thermophilus: NAD+ [Takahashi 2016b]; NADH (NADH forms specific contacts with enzyme TtHICDH. The 2'- and 3-OHs of the adenine ribose of NADH form hydrogen bonds with Asp265 conserved among HICDHs, which may serve as a determinant for the preference of HICDH family members for NAD+ to NADP+) [Takahashi 2016b]
Metals and ions in Thermus thermophilus: Mg2+ (binding strutcure analysis) [Takahashi 2016b]
Inhibitors (-) in Thermus thermophilus: (2S,3S)-thiahomoisocitrate [Takahashi 2016b]
KM in Thermus thermophilus: 0.405 mM for isocitrate (60°C, pH 8.0) [Miyazaki 2003]; 7.486 mM for homoisocitrate (60°C, pH 8.0) [Miyazaki 2003]; 0.21 mM for homoisocitrate (pH 8.0, 60°C, recombinant enzyme) [Takahashi 2016b]; 0.29 mM for isocitrate (pH 8.0, 60°C, recombinant enzyme) [Takahashi 2016b]
kcat in Thermus thermophilus: 171 s-1 for isocitrate (60°C, pH 8.0) [Miyazaki 2003]; 171 s-1 for homoisocitrate (60°C, pH 8.0) [Miyazaki 2003]; 33 s-1 for homoisocitrate (pH 8.0, 60°C, recombinant enzyme) [Takahashi 2016b]; 76 s-1 for isocitrate (pH 8.0, 60°C, recombinant enzyme) [Takahashi 2016b]
kcat/KM in Thermus thermophilus: 157.1 mM-1 s-1 for homoisocitrate (pH 8.0, 60°C, recombinant enzyme) [Takahashi 2016b]; 262.1 mM-1 s-1 for isocitrate (pH 8.0, 60°C, recombinant enzyme) [Takahashi 2016b]
Function in Thermus thermophilus: evolution (homoisocitrate dehydrogenase, HICDH, is a member of the beta-decarboxylating dehydrogenase family) [Takahashi 2016b]; metabolism (in contrast to other homoisocitrate dehydrogenases, the enzyme from the thermophilic bacterium Thermus thermophilus (TtHICDH) catalyzes the reactions using both homoisocitrate and isocitrate as substrates at similar efficiencies. The enzyme catalyzes the conversion of homoisocitrate to 2-oxoadipate using NAD+ as a coenzyme, which is the fourth reaction involved in lysine biosynthesis through the alpha-aminoadipate pathway) [Takahashi 2016b]; enzyme structure modelling and molecular dynamics, the distal carboxyl group of homoiscitrate is recognized by the side chains of Ser72 and Arg85 from one subunit, and Asn173 from another subunit of a dimer unit. The enzyme recognizes the distal carboxyl group of isocitrate by Arg85 in the model. Active site structure analysis, the active site is located in the cleft between two domains. In the quaternary complex of TtHICDH, the basic residues, Arg88, Arg96, Arg118, Tyr125, and Lys171, recognize the malate moiety of HIC. Asp204 (from the otherdimer part) , Asp228, Asp232, and water molecules bind a Mg2+ ion in an octahedral coordination manner similar to those of other substrate-bound structures, e.g. PDB ID 4F7I [Takahashi 2016b]
Variants in Thermus thermophilus: R85V (complete loss of activity with citrate, retains activity with isocitrate) [Miyazaki 2003]
Subunits in Thermus thermophilus: tetramer (sedimentation equilibrium analysis, SDS-PAGE) [Miyazaki 2003]; tetramer (dimer of dimers) [Takahashi 2016b]
pH optimum in Thermus thermophilus: 8 (assay at) [Takahashi 2016b]
Temperature optimum in Thermus thermophilus: 60 °C (assay at) [Takahashi 2016b]
Thermal stability in Thermus thermophilus: 90 °C (half-life 16.7 h) [Miyazaki 2003]
Crystal structure in Thermus thermophilus: purified enzyme TtHICDH in quaternary complex with homoisocitrate, NADH, and Mg2+, X-ray diffraction strczure determination and analysis at 2.5 A resolution, molecular replacement using the apoform of TtHICDH, PDB ID 1X0L, at a resolution of 2.5 A [Takahashi 2016b]
Cloning in Thermus thermophilus: expression in Escherichia coli [Miyazaki 2003]; recombinant expression in Escherichia coli strain Escherichia coli BL21(DE3)CodonPlus-RIL [Takahashi 2016b]
Purification in Thermus thermophilus: recombinant enzyme from Escherichia coli by anion exchange chromatography, ammonium sufate fractionation, hydrophobic interaction chromatography, and gel filtration [Takahashi 2016b]
Names used in Thermus thermophilus: HICDH [Miyazaki 2003, Takahashi 2016b]

Protein in Deinococcus radiodurans: studied in [Miyazaki 2005b]
Substrates and products in Deinococcus radiodurans: 3-isopropylmalate + NAD+ -> ? (at 0.1% of the rate with homoisocitrate) [Miyazaki 2005b]; homoisocitrate + NAD+ -> ? + NADH (1.5fold preferred over isocitrate) [Miyazaki 2005b]; isocitrate + NAD+ -> 2-oxoglutarate + CO2 + NADH + H+ [Miyazaki 2005b]; isocitrate + NADP+ -> 2-oxoglutarate + CO2 + NADPH + H+ (NAD+ is preferred over NADP+) [Miyazaki 2005b]; no substrate: NADP+ [Miyazaki 2005b]
Cofactors in Deinococcus radiodurans: NAD+ [Miyazaki 2005b]
Metals and ions in Deinococcus radiodurans: K+ (absolute requirement, inhibitory above 0.4 M) [Miyazaki 2005b]; Mg2+ (divalent cation required, Mg2+ is preferred over Mn2+) [Miyazaki 2005b]; Mn2+ (divalent cation required, Mg2+ is preferred over Mn2+, inhibitory above 1 mM) [Miyazaki 2005b]
Inhibitors (-) in Deinococcus radiodurans: K+ (absolute requirement, inhibitory above 0.4 M) [Miyazaki 2005b]; Mn2+ (inhibitory above 1 mM) [Miyazaki 2005b]; NH4+ (may substitute for K+, inhibitory above 0.2 M) [Miyazaki 2005b]
KM in Deinococcus radiodurans: 0.193 mM for NAD+ (30°C, pH 7.8) [Miyazaki 2005b]; 0.211 mM for homoisocitrate (30°C, pH 7.8, wild-type) [Miyazaki 2005b]; 0.291 mM for isocitrate (30°C, pH 7.8, wild-type) [Miyazaki 2005b]; 0.465 mM for isocitrate (30°C, pH 7.8, A80 deletion mutant) [Miyazaki 2005b]; 0.819 mM for homoisocitrate (30°C, pH 7.8, A80 deletion mutant) [Miyazaki 2005b]; 1 mM for homoisocitrate (30°C, pH 7.8, mutant R87V) [Miyazaki 2005b]; 1.33 mM for 3-isopropylmalate (30°C, pH 7.8, wild-type) [Miyazaki 2005b]; 1.5 mM for homoisocitrate (30°C, pH 7.8, mutant R87T) [Miyazaki 2005b]
kcat in Deinococcus radiodurans: 0.371 s-1 for 3-isopropylmalate (30°C, pH 7.8, wild-type) [Miyazaki 2005b]; 5.46 s-1 for homoisocitrate (30°C, pH 7.8, A80 deletion mutant) [Miyazaki 2005b]; 10.9 s-1 for isocitrate (30°C, pH 7.8, A80 deletion mutant) [Miyazaki 2005b]; 20.8 s-1 for homoisocitrate (30°C, pH 7.8, mutant R87V) [Miyazaki 2005b]; 27.8 s-1 for homoisocitrate (30°C, pH 7.8, mutant R87T) [Miyazaki 2005b]; 30.3 s-1 for NAD+ (30°C, pH 7.8) [Miyazaki 2005b]; 42.8 s-1 for isocitrate (30°C, pH 7.8, wild-type) [Miyazaki 2005b]; 46.2 s-1 for homoisocitrate (30°C, pH 7.8, wild-type) [Miyazaki 2005b]
Variants in Deinococcus radiodurans: deletion of A80, inability of mutant to use 3-isopropylmalate, isocitrate is 4fold preferred over homoisocitrate [Miyazaki 2005b]; R85V (increased ability to use 3-isopropylmalate) [Miyazaki 2005b]; R87T (uses substrate homoisocitrate, but not substrates isocitrate or 3-isopropylmalate) [Miyazaki 2005b]; R87V (uses substrate homoisocitrate, but not substrates isocitrate or 3-isopropylmalate) [Miyazaki 2005b]
Subunits in Deinococcus radiodurans: tetramer (4 * 35751, mass spectrometry, 4 * 35727, calculated) [Miyazaki 2005b]
Molecular weight in Deinococcus radiodurans: 35727 Da (4 * 35751, mass spectrometry, 4 * 35727, calculated) [Miyazaki 2005b]; 35751 Da (4 * 35751, mass spectrometry, 4 * 35727, calculated) [Miyazaki 2005b]; 154000 Da (gel filtration) [Miyazaki 2005b]

Protein in Saccharomyces cerevisiae: studied in [Lin 2008a, Lin 2008b]
Reaction and mechanism in Saccharomyces cerevisiae: (1R,2S)-1-hydroxybutane-1,2,4-tricarboxylate + NAD+ = 2-oxoadipate + CO2 + NADH + H+ (chemical mechanism on the basis of the pH dependence of kinetic parameters, dissociation constants for competitive inhibitors, and multiple-substrate deuterium/13C isotope effects suggesting a stepwise mechanism with hydride transfer preceding decarboxylation, the decarboxylation step contributes only slightly to rate limitation, overview) [Lin 2008a]; isocitrate + NAD+ = 2-oxoglutarate + CO2 + NADH + H+ (chemical mechanism on the basis of the pH dependence of kinetic parameters, dissociation constants for competitive inhibitors, and multiple-substrate deuterium/13C isotope effects suggesting a stepwise mechanism with hydride transfer preceding decarboxylation, the decarboxylation step contributes only slightly to rate limitation, overview) [Lin 2008a]
Natural substrates and products in Saccharomyces cerevisiae: the enzyme catalyzes the fourth reaction of the alpha-aminoadipate pathway for lysine biosynthesis, the conversion of homoisocitrate to alpha-ketoadipate using NAD+ as an oxidizing agent [Lin 2008a]; homoisocitrate + NAD+ -> ? + NADH [Lin 2008b]
Substrates and products in Saccharomyces cerevisiae: (1R,2S)-1-hydroxybutane-1,2,4-tricarboxylate + NAD+ -> 2-oxoadipate + CO2 + NADH + H+ (chemical mechanism, stereochemistry of hydride transfer to NAD, overview) [Lin 2008a]; isocitrate + NAD+ -> 2-oxoglutarate + CO2 + NADH + H+ (rapid equilibrium random catalytic mechanism, stereochemistry of hydride transfer to NAD, overview) [Lin 2008a]; isocitrate + NAD+ -> 2-oxoglutarate + CO2 + NADH + H+ (slow substrate) [Lin 2008b]
Cofactors in Saccharomyces cerevisiae: NAD+ (stereochemistry of hydride transfer to NAD, overview) [Lin 2008a]; NAD+ [Lin 2008b]
Metals and ions in Saccharomyces cerevisiae: K+ (best activator, 200 mM activates by 100%, increases the affinity of enzyme for NAD+ at high pH) [Lin 2008b]; 200 mM Cs+, Li+, and Na+ do not activate [Lin 2008b]; NH4+ (200 mM activates by 80.9%) [Lin 2008b]; Rb+ (200 mM activates by 29.3%) [Lin 2008b]
Inhibitors (-) in Saccharomyces cerevisiae: 3-carboxypropylidenemalate (a dead-end inhibitor, competitive versus homoisocitrate) [Lin 2008a]; homoisocitrate (competitive, pH-dependent substrate inhibition) [Lin 2008a]; isocitrate (competitive, pH-dependent substrate inhibition) [Lin 2008a]; 3-carboxypropylidenemalate [Lin 2008b]; Cl- [Lin 2008b]; NADH (product inhibitor) [Lin 2008b]; potassium acetate [Lin 2008b]
Ki in Saccharomyces cerevisiae: 0.043 mM for 3-carboxypropylidenemalate (pH 8.0, 25°C, versus homoisocitrate) [Lin 2008a]; 2.7 mM for NADH [Lin 2008b]; 90 mM for Cl- [Lin 2008b]; 500 mM for potassium acetate [Lin 2008b]
KM in Saccharomyces cerevisiae: kinetic mechanism, detailed overview [Lin 2008a]
pH optimum in Saccharomyces cerevisiae: 8 (assay at) [Lin 2008a]
pH range in Saccharomyces cerevisiae: 5-10 (pH-profile, overview) [Lin 2008a]
Temperature optimum in Saccharomyces cerevisiae: 25 °C (assay at) [Lin 2008a]
Names used in Saccharomyces cerevisiae: 3-carboxy-2-hydroxyadipate dehydrogenase [Lin 2008a]; HICDH [Lin 2008a, Lin 2008b]; homoisocitrate dehydrogenase [Lin 2008a, Lin 2008b]; HIcDH is a member of the family of pyridine nucleotide-linked beta-hydroxy acid oxidative decarboxylases [Lin 2008a]

Protein in Sulfolobus acidocaldarius: icd (Q4J6C9) [Takahashi 2016a]
Natural substrates and products in Sulfolobus acidocaldarius: homoisocitrate + NADP+ <=> 2-oxoadipate + CO2 + NADPH + H+ [Takahashi 2016a]; isocitrate + NADP+ <=> 2-oxoglutarate + CO2 + NADPH + H+ [Takahashi 2016a]; Saci_2375 exhibits distinct and similar activities for isocitrate and homoisocitrate, but no detectable activity for 3-isopropylmalate. Saci_2375 is a dual function enzyme serving as isocitrate-homoisocitrate dehydrogenase [Takahashi 2016a]
Cofactors in Sulfolobus acidocaldarius: NADP+ (Saci_2375 is an NADP+-dependent enzyme with the ability to function as ICDH, EC 1.1.1.42, and HICDH, EC 1.1.1.87) [Takahashi 2016a]; NADPH (Saci_2375 is an NADP+-dependent enzyme with the ability to function as ICDH, EC 1.1.1.42, and HICDH, EC 1.1.1.87) [Takahashi 2016a]
KM in Sulfolobus acidocaldarius: 0.011 mM for homoisocitrate (pH 8.0, 60°C, recombinant enzyme) [Takahashi 2016a]; 0.027 mM for isocitrate (pH 8.0, 60°C, recombinant enzyme) [Takahashi 2016a]
kcat in Sulfolobus acidocaldarius: 37 s-1 for homoisocitrate (pH 8.0, 60°C, recombinant enzyme) [Takahashi 2016a]; 61 s-1 for isocitrate (pH 8.0, 60°C, recombinant enzyme) [Takahashi 2016a]
kcat/KM in Sulfolobus acidocaldarius: 2259 mM-1 s-1 for isocitrate (pH 8.0, 60°C, recombinant enzyme) [Takahashi 2016a]; 3364 mM-1 s-1 for homoisocitrate (pH 8.0, 60°C, recombinant enzyme) [Takahashi 2016a]
Function in Sulfolobus acidocaldarius: physiological function (the failure to isolate a knockout mutant of saci_2375 suggests the indispensable role of Saci_2375 in cell viability) [Takahashi 2016a]
Subunits in Sulfolobus acidocaldarius: tetramer (dimer of dimers) [Takahashi 2016a]
pH optimum in Sulfolobus acidocaldarius: 8 (assay at) [Takahashi 2016a]
Temperature optimum in Sulfolobus acidocaldarius: 60 °C (assay at) [Takahashi 2016a]
Cloning in Sulfolobus acidocaldarius: gene saci_2375, DNA and amino acid sequence determination and analysis, recombinant expression in Escherichia coli strain BL21(DE3)Codon-Plus-RIL [Takahashi 2016a]
Purification in Sulfolobus acidocaldarius: recombinant enzyme from Escherichia coli strain BL21(DE3)Codon-Plus-RIL b anion exchange chromatography, ammonium sulfate fractionation, hydropobic interaction chromatography, ultrafiltration, and gel filtration [Takahashi 2016a]
Names used in Sulfolobus acidocaldarius: isocitrate-homoisocitrate dehydrogenase [Takahashi 2016a]; Saci_2375 [Takahashi 2016a]; Saci_2375 (locus name) [Takahashi 2016a]

Protein in Pyrococcus horikoshii: expression in Escherichia coli [Miyazaki 2005a]
Substrates and products in Pyrococcus horikoshii: homoisocitrate + NAD+ -> ? + NADH [Miyazaki 2005a]; isocitrate + NAD+ -> 2-oxoglutarate + CO2 + NADH + H+ (about 20times more efficient than homoisocitrate, NAD+ is preferred over NADP+) [Miyazaki 2005a]; isocitrate + NADP+ -> 2-oxoglutarate + CO2 + NADPH + H+ (NAD+ is preferred over NADP+) [Miyazaki 2005a]; no substrate: 3-isopropylmalate [Miyazaki 2005a]
KM in Pyrococcus horikoshii: 0.0164 mM for isocitrate (70°C, pH 7.8) [Miyazaki 2005a]; 0.0183 mM for homoisocitrate (70°C, pH 7.8) [Miyazaki 2005a]; 0.0771 mM for NAD+ (70°C, pH 7.8) [Miyazaki 2005a]
kcat in Pyrococcus horikoshii: 13.7 s-1 for homoisocitrate (70°C, pH 7.8) [Miyazaki 2005a]; 14.8 s-1 for isocitrate (70°C, pH 7.8) [Miyazaki 2005a]; 21.8 s-1 for NAD+ (70°C, pH 7.8) [Miyazaki 2005a]
Purification in Pyrococcus horikoshii: recombinant enzyme expressed in Escherichia coli, purification of inclusion bodies requires N-laurylsarcosine [Miyazaki 2005a]

References:
[Miyazaki 2003] Miyazaki, J.; Kobashi, N.; Nishiyama, M.; Yamane, H. Characterization of homoisocitrate dehydrogenase involved in lysine biosynthesis of an extremely thermophilic bacterium, Thermus thermophilus HB27, and evolutionary implication of beta-decarboxylating dehydrogenase (2003), J. Biol. Chem., 278, 1864-1871.
[Miyazaki 2005a] Miyazaki, K. Bifunctional isocitrate-homoisocitrate dehydrogenase: a missing link in the evolution of beta-decarboxylating dehydrogenase (2005), Biochem. Biophys. Res. Commun., 331, 341-346.
[Miyazaki 2005b] Miyazaki, K. Identification of a novel trifunctional homoisocitrate dehydrogenase and modulation of the broad substrate specificity through site-directed mutagenesis (2005), Biochem. Biophys. Res. Commun., 336, 596-602.
[Lin 2008a] Lin, Y.; Volkman, J.; Nicholas, K.M.; Yamamoto, T.; Eguchi, T.; Nimmo, S.L.; West, A.H.; Cook, P.F. Chemical mechanism of homoisocitrate dehydrogenase from Saccharomyces cerevisiae (2008), Biochemistry, 47, 4169-4180.
[Lin 2008b] Lin, Y.; West, A.H.; Cook, P.F. Potassium is an activator of homoisocitrate dehydrogenase from Saccharomyces cerevisiae (2008), Biochemistry, 47, 10809-10815.
[Takahashi 2016a] Takahashi, K.; Nakanishi, F.; Tomita, T.; Akiyama, N.; Lassak, K.; Albers, S.V.; Kuzuyama, T.; Nishiyama, M. Characterization of two ?-decarboxylating dehydrogenases from Sulfolobus acidocaldarius (2016), Extremophiles, 20, 843-853.
[Takahashi 2016b] Takahashi, K.; Tomita, T.; Kuzuyama, T.; Nishiyama, M. Determinants of dual substrate specificity revealed by the crystal structure of homoisocitrate dehydrogenase from Thermus thermophilus in complex with homoisocitrate-Mg(2+)-NADH (2016), Biochem. Biophys. Res. Commun., 478, 1688-1693.
[Shimizu 2017] Shimizu, T.; Yin, L.; Yoshida, A.; Yokooji, Y.; Hachisuka, S.I.; Sato, T.; Tomita, T.; Nishida, H.; Atomi, H.; Kuzuyama, T.; Nishiyama, M. Structure and function of an ancestral-type beta-decarboxylating dehydrogenase from Thermococcus kodakarensis (2017), Biochem. J., 474, 105-122.